CDP-diacylglycerol degradation in Mycobacterium tuberculosis (strain ATCC 25177 / H37Ra)

Class: Phospholipid metabolism

Sub-pathway: phosphatidate from CDP-diacylglycerol
Step 1 of 1: CDP-diacylglycerol pyrophosphatase, gene cdh (MRA_2306), UniProt A5U4X2, EC 3.6.1.26
  a CDP-1,2-diacyl-sn-glycerol + H2O = a 1,2-diacyl-sn-glycero-3-phosphate + CMP + 2 H(+) [RHEA:15221]
  Location: Cell membrane; Single-pass membrane protein
  Evidence for the pathway: by sequence model
